MNXR104132: reaction in the MetaNetX namespace

Reaction: 4 CMP (MNXM1103302) + S4lnbl4n4m2masn (MNXM165143) = 4 CMP-N-acetyl-beta-neuraminate (MNXM1103953) + Lnbl4n4m2masn (MNXM164893)
Not balanced or not checked.
Compounds:
- CMP (MNXM1103302; chebi:60377), C9H12N3O8P, charge -2, SMILES NC1=NC(=O)N([C@@H]2O[C@H](COP(=O)([O-])[O-])[C@@H](O)[C@H]2O)C=C1
- S4lnbl4n4m2masn (MNXM165143; biggM:s4lnbl4n4m2masn)
- CMP-N-acetyl-beta-neuraminate (MNXM1103953; chebi:57812), C20H29N4O16P, charge -2, SMILES CC(=O)N[C@H]1[C@H]([C@H](O)[C@H](O)CO)O[C@](OP(=O)([O-])OC[C@H]2O[C@@H](N3C=CC(N)=NC3=O)[C@H](O)[C@@H]2O)(C(=O)[O-])C[C@@H]1O
- Lnbl4n4m2masn (MNXM164893; biggM:lnbl4n4m2masn)

The same reaction in each source database:
- BiGG S23TN16g: 4 H+ + 4 CMP C9H12N3O8P + S4lnbl4n4m2masn[g] = 4 CMP-N-acetylneuraminate + Lnbl4n4m2masn[g]
